Mechanisms influencing immunotherapy response in the TIME in ccRCC
Roles of the Dynamic Tumor Immune Microenvironment in the Individualized Treatment of Advanced Clear Cell Renal Cell Carcinoma. Enyu Lin, et al. Front Immunol. 2021;12:653358. PMC7970116, F1

Potential mechanisms influencing immunotherapy response in the TIME in ccRCC. (A) The anti-tumor activity of cytokine (IL-2) therapies was primarily mediated by driving the proliferation and activation of NK cells and CD8+ TILs. (B) Resistance to cytokine (IL-2) therapies was correlated with the amplification of Tregs level mediated by IL-2 and NK cell dysfunction. IL-6, TGF-β, PGE2, and IDO, as well as lactate and adenosine generated under hypoxic conditions, inhibit the cytotoxic effects of NK cells. (C) The anti-tumor mechanisms of immune checkpoint inhibitors that contribute to the reactivation of CD8+ T cells were mediated by blocking the PD-1/PD-L1 and CTLA-4/CD28 pathways. (D) Resistance to immune checkpoint inhibitors is mainly mediated by CD8+ TILs anergy, which abundantly express immunosuppressive molecules (e.g., PD-1, CTLA-4, Tim-3, and LAG-3). Tregs and M2-like TAMs secrete IL-10 and TGF-β, which inhibit the cytotoxicity of CD8+ TILs and recruit Tregs. Tregs present a stronger immunosuppressive capacity under the action of PD-1 inhibitors. Ligands expressed on M2-like TAMs (including PD-L1/L2, CD80/86, and VISTA) can also promote exhaustion of CD8+ TILs. NO, ROS, and Arg-1 produced by MDSCs inhibit the anti-tumor immune function of CD8+ TILs, and promote differentiation into M2-like TAMs. Regulatory DCs can also inhibit CD8+ T-cell function via the L-arginine metabolic pathway and promote Tregs proliferation.

Candidate Homo sapiens genes, from OCR of the figure and alias matching: ADA, LAG3, ARG1, CD86
